Pathway figure: Wnt3a/Beta-Catenin/CBP Activation in the Progression of Cervical Intraepithelial Neoplasia
Paper: Wnt3a/β-Catenin/CBP Activation in the Progression of Cervical Intraepithelial Neoplasia. Dingqing Feng, et al. Pathol Oncol Res. 2021;27:609620. PMC8262210, F5
Automatic matches of the figure's words to Homo sapiens gene names (unchecked): WNT3A, CTNNB1, KLF4, SOX2, TP63
Automatic matches of the figure's words to Mus musculus gene names (unchecked): Wnt3a, Ctnnb1, Klf4, Myc, Sox2

Caption: Wnt signaling pathway activation and cervical lesion progression (A) The heat map, which was made with the total IHC scores of various biomarkers and the cervical lesion grade, apparently showed the trends of Wnt/β-catenin/CBP-regulated gene expression in the process of cervical lesion (B) Model of Wnt3a activation promoting the transition from HR-HPV-infected cervix to cervical cancer.
